# recQ

Organism: Escherichia coli K-12 MG1655
Source: RegulonDB 14.5
Location: 4005864-4007693, forward strand
Promoter sequences: the transcription start is the capital letter

Genes in order:
1. recQ (b3822): ATP-dependent DNA helicase RecQ

Transcription units:
- recQ, from promoter recQp (sigma70), start -28 from recQ, sequence ttaccctctcagagactaaaagcattgcagtttctcgcgcaggcgctgaaaatagcgcctGtttttatttcaggcaatcgg; repressed by LexA; ends at a mapped terminator. Weak evidence.
